ModelSEED biochemistry: compounds

Gsh-prostaglandin A1 (cpd08221): formula C30H47N3O10S, charge -2, mass 640.0; SMILES CCCCC[C@H](O)/C=C/[C@H]1C(SC[C@H](NC(=O)CC[C@H]([NH3+])C(=O)[O-])C(=O)NCC(=O)[O-])CC(=O)[C@@H]1CCCCCCC(=O)[O-]; InChIKey HXBAELAEMDXAJM-YBEJBUJJSA-L; synonyms Glutathione-prostaglandin A1 conjugate; PGA1-GS; Prostaglandin A1-glutathione complex; KEGG C11367
Grepafloxacin (cpd08222): formula C19H22FN3O3, charge 0, mass 358.0; SMILES Cc1c(F)c(N2CC[NH2+]C(C)C2)cc2c1c(=O)c(C(=O)[O-])cn2C1CC1; InChIKey AIJTTZAVMXIJGM-UHFFFAOYSA-N; KEGG C11368
Fluo-3 (cpd08223): formula C36H25Cl2N2O13, charge -5, mass 764.0; SMILES Cc1ccc(N(CC(=O)[O-])CC(=O)[O-])c(OCCOc2cc(-c3c4cc(Cl)c(=O)cc-4oc4cc([O-])c(Cl)cc34)ccc2N(CC(=O)[O-])CC(=O)[O-])c1; InChIKey OZLGRUXZXMRXGP-UHFFFAOYSA-I; KEGG C11369
N-Ethylmaleimide-S-glutathione (cpd08224): formula C16H21N4O8S, charge -1, mass 429.0; SMILES [NH3+][C@@H](CCC(=O)N[C@@H](CSCCN1C(=O)C=CC1=O)C(=O)NCC(=O)[O-])C(=O)[O-]; InChIKey VQDKPBCISILESC-UWVGGRQHSA-M; KEGG C11370
Nafenopin (cpd08225): formula C20H21O3, charge -1, mass 309.0; SMILES CC(C)(Oc1ccc(C2CCCc3ccccc32)cc1)C(=O)[O-]; InChIKey XJGBDJOMWKAZJS-UHFFFAOYSA-M; KEGG C11371
ZD1694 (cpd08226): formula C21H20N4O6S, charge -2, mass 456.0; SMILES Cc1nc(=O)c2cc(CN(C)c3ccc(C(=O)N[C@@H](CCC(=O)[O-])C(=O)[O-])s3)ccc2[nH]1; InChIKey IVTVGDXNLFLDRM-HNNXBMFYSA-L; synonyms ICI D1694; Raltitrexed; Tomudex; KEGG C11372
RS 5139 (cpd08227): formula C21H23N2O5S2, charge -1, mass 447.0; SMILES O=C([O-])CN1C[C@@H](c2cccs2)SC[C@H]([NH2+][C@@H](CCc2ccccc2)C(=O)[O-])C1=O; InChIKey KZVWEOXAPZXAFB-BQFCYCMXSA-M; synonyms Temocaprilat; KEGG C11373
GW1843 (cpd08228): formula C27H22N4O6, charge -2, mass 498.0; SMILES Cc1nc(=O)c2c(ccc3ccc(CNc4ccc5c(c4)CN([C@@H](CCC(=O)[O-])C(=O)[O-])C5=O)cc32)[nH]1; InChIKey BRVFNEZMTRVUGW-QFIPXVFZSA-L; synonyms 1843U89; folate analog 1843u89; KEGG C11374; MetaCyc CPD-12510
SN38 glucuronide carboxylate form (cpd08229): formula C28H28N2O12, charge -2, mass 584.0; SMILES CCc1c2c(nc3ccc(O[C@@H]4O[C@H](C(=O)[O-])[C@@H](O)[C@H](O)[C@H]4O)cc13)-c1cc(C(O)(CC)C(=O)[O-])c(CO)c(=O)n1C2; InChIKey QTDOSXMJZIEEDG-CAYKMONMSA-L; KEGG C11375
alpha-N-Acetylneuraminyl-2,6-beta-D-galactosyl-1,4-N-acetyl-D- glucosaminyl-glycoprotein (cpd08231): formula C25H40N2O19R, charge -1, mass 673.0; SMILES *O[C@@H]1O[C@H](CO)[C@@H](O[C@@H]2O[C@H](CO[C@]3(C(=O)[O-])C[C@H](O)[C@@H](NC(C)=O)[C@H]([C@H](O)[C@H](O)CO)O3)[C@H](O)[C@H](O)[C@H]2O)[C@H](O)[C@H]1NC(C)=O; synonyms alpha-N-Acetylneuraminyl-2,6-beta-D-galactosyl-1,4-N-acetyl-D-glucosaminyl-glycoprotein; KEGG C11377; reaction: CMP-N-acetylneuraminate + beta-D-Galactosyl-1,4-N-acetyl-D-glucosaminyl-glycoprotein <=> CMP + H+ + alpha-N-Acetylneuraminyl-2,6-beta-D-galactosyl-1,4-N-acetyl-D- glucosaminyl-glycoprotein (rxn03862)
Apocynin (cpd08234): formula C9H10O3, charge 0, mass 166.0; SMILES COc1cc(C(C)=O)ccc1O; InChIKey DFYRUELUNQRZTB-UHFFFAOYSA-N; synonyms 1-(4-Hydroxy-3-methoxyphenyl)ethanone; 1-(4-hydroxy-3-methoxyphenyl)ethan-1-one; 4'-hydroxy-3'-methoxyacetophenone; 4-Acetyl-2-methoxyphenol; 4-Hydroxy-3-methoxyphenyl methyl ketone; Acetoguaiacon; Acetoguaiacone; Acetovanillone; KEGG C11380; MetaCyc CPD-25120
Benzoyltropine (cpd08235): formula C15H19NO2, charge 0, mass 245.0
(+)-3-Carene (cpd08236): formula C10H16, charge 0, mass 136.0; SMILES CC1=CC[C@@H]2[C@H](C1)C2(C)C; InChIKey BQOFWKZOCNGFEC-BDAKNGLRSA-N; synonyms (+)-Car-3-ene; (+)-Delta(3)-carene; (+)-alpha-carene; (+)-car-3-ene; (+)-delta3-carene; (1S)-(+)-3-carene; (1S)-3,7,7-trimethylbicyclo[4.1.0]hept-3-ene; (1S,6R)-(+)-3-carene; KEGG C11382; MetaCyc CPD-8756; ChEBI 7; reaction: Geranyldiphosphate => PPi + (+)-3-Carene (rxn16810)
Globotetraosylceramide (cpd08239): formula C45H79N2O23R, charge 0, mass 1032.0; SMILES *C(=O)N[C@@H](CO[C@@H]1O[C@H](CO)[C@@H](O[C@@H]2O[C@H](CO)[C@H](O[C@H]3O[C@H](CO[C@@H]4O[C@H](CO)[C@H](O)[C@H](O)[C@H]4NC(C)=O)[C@H](O)[C@H](O)[C@H]3O)[C@H](O)[C@H]2O)[C@H](O)[C@H]1O)[C@H](O)/C=C/CCCCCCCCCCCCC; synonyms GalNAc-bta1->6Gal-alpha1->4Gal-beta1->4Glc-beta1->1'Cer; N-Acetyl-galactosaminyl-1,6-D-galactosyl-1,4-D-galactosyl-1,4-D- glucosylceramide; N-Acetyl-galactosaminyl-1,6-D-galactosyl-1,4-D-galactosyl-1,4-D-glucosylceramide; N-acetyl-galactosaminyl-1,6-D-galactosyl-1,4-D-galactosyl-1,4-D- glucosylceramide; KEGG C11385, G10525; MetaCyc GLOBOTETRAOSYLCERAMIDE
(1S,4R)-(-)-Fenchone (cpd08241): formula C10H16O, charge 0, mass 152.0
(+)-Menthone (cpd08244): formula C10H18O, charge 0, mass 154.0; SMILES CC(C)[C@H]1CC[C@H](C)CC1=O; InChIKey NFLGAXVYCFJBMK-DTWKUNHWSA-N; synonyms (+)-(1S,4R)-menthone; (1S,4R)-menthone; (1S,4R)-p-menthan-3-one; (2R,5S)-2-isopropyl-5-methylcyclohexanone; (2R,5S)-5-methyl-2-(propan-2-yl)cyclohexanone; KEGG C11390; MetaCyc CPD-10102; ChEBI 31; reaction: NADPH + O2 + H+ + (+)-Menthone => H2O + NADP + (4S,7R)-7-isopropyl-4-methyloxepan-2-one (rxn25572)
(S)-(+)-alpha-Phellandrene (cpd08245): formula C10H16, charge 0, mass 136.0; SMILES CC1=CC[C@@H](C(C)C)C=C1; InChIKey OGLDWXZKYODSOB-JTQLQIEISA-N; synonyms (+)-alpha-phellandrene; KEGG C11391; MetaCyc CPD-18812
(+)-Chrysanthenone (cpd08248): formula C10H14O, charge 0, mass 150.0
1-Methoxyphenanthrene (cpd08285): formula C15H12O, charge 0, mass 208.0; SMILES COc1cccc2c1ccc1ccccc12; InChIKey ONMKCYMMGBIVPT-UHFFFAOYSA-N; KEGG C11433; reaction: 1-Phenanthrol + CH3-R <=> 1-Methoxyphenanthrene + R (rxn06948)
C-1027 Chromophore (cpd08290): formula C43H44ClN3O13, charge 2, mass 845.0; SMILES C=C1Oc2cc(OC)cc(C(=O)O[C@H]3COC(=O)C[C@H]([NH3+])c4cc(O)c(c(Cl)c4)O[C@@H]4C#CC=C3C#CC3=CC=C[C@@]34OC3OC(C)(C)C([NH+](C)C)C(O)C3O)c2NC1=O; InChIKey DGGZCXUXASNDAC-VXNBTGQKSA-P; synonyms C-1027; KEGG C11438
Deshydroxy-C-1027 chromophore (cpd08291): formula C43H44ClN3O12, charge 2, mass 829.0; SMILES C=C1Oc2cc(OC)cc(C(=O)O[C@H]3COC(=O)C[C@H]([NH3+])c4ccc(c(Cl)c4)O[C@@H]4C#CC=C3C#CC3=CC=C[C@@]34OC3OC(C)(C)C([NH+](C)C)C(O)C3O)c2NC1=O; InChIKey WNILXTVROMRWPH-YJESNTBUSA-P; KEGG C11441
Aromatized C-1027 chromophore (cpd08292): formula C43H45ClN3O13, charge 1, mass 847.0; SMILES C=c1oc2cc(OC)cc(=C([O-])O[C@H]3COC(=O)C[C@H]([NH3+])c4cc(O)c(c(Cl)c4)O[C@@H]4c5ccc3cc5C3=CC=C[C@@]34OC3OC(C)(C)C([NH+](C)C)C(O)C3O)c2nc1=O; InChIKey YEWGMDXBSNRHNM-SLEFKVGVSA-O; KEGG C11442
Aromatized deshydroxy-C-1027 chromophore (cpd08293): formula C43H45ClN3O12, charge 1, mass 831.0; SMILES C=c1oc2cc(OC)cc(=C([O-])O[C@H]3COC(=O)C[C@H]([NH3+])c4ccc(c(Cl)c4)O[C@@H]4c5ccc3cc5C3=CC=C[C@@]34OC3OC(C)(C)C([NH+](C)C)C(O)C3O)c2nc1=O; InChIKey QDEGAWBUJAXSGM-JJYLQHECSA-O; KEGG C11443
4-(1,2-Epoxyethyl)-8,9-epoxy-enediyne (cpd08294): formula C14H8O2, charge 0, mass 208.0; SMILES C1#CC2OC23C=CC=C3C#C/C(C2CO2)=C\1; InChIKey UHODKFMUYXVQJH-XCVCLJGOSA-N; KEGG C11445
4-Dihydroxyethyl-8,9-epoxy-enediyne (cpd08295): formula C14H10O3, charge 0, mass 226.0; SMILES OC[C@H](O)/C1=C/C#C[C@@H]2O[C@@]23C=CC=C3C#C1; InChIKey VMDQGDOIIPCVIS-QNPGQJGNSA-N; KEGG C11446
dTDP-4-dimethylamino-4,6-dideoxy-5-C-methyl-L-mannose (cpd08296): formula C19H32N3O14P2, charge -1, mass 588.0; SMILES Cc1cn([C@H]2C[C@H](O)[C@@H](COP(=O)([O-])OP(=O)([O-])O[C@H]3OC(C)(C)[C@@H]([NH+](C)C)[C@@H](O)[C@H]3O)O2)c(=O)[nH]c1=O; InChIKey DDUMLXJZKNWOPY-PBMWHTRASA-M; KEGG C11447
Benzoxazolinyl-CoA (cpd08297): formula C32H38N8O20P3S, charge -5, mass 981.0; SMILES C=c1oc2cc(OC)cc(=C([O-])SCCNC(=O)CCNC(=O)[C@H](O)C(C)(C)COP(=O)([O-])OP(=O)([O-])OC[C@H]3O[C@@H](n4cnc5c(N)ncnc54)[C@H](O)[C@@H]3OP(=O)([O-])[O-])c2nc1=O; InChIKey SJLNATCMCPHTMV-QLBVCIFUSA-I; synonyms 3,4-Dihydro-7-methoxy-2-methylene-3-oxo-2H-1,4-benzoxazine-5- carbonyl-CoA; 3,4-Dihydro-7-methoxy-2-methylene-3-oxo-2H-1,4-benzoxazine-5-carbonyl-CoA; KEGG C11448
dTDP-4-oxo-beta-L-rhamnose (cpd08300): formula C16H22N2O15P2, charge -2, mass 544.0; SMILES Cc1cn([C@H]2C[C@H](O)[C@@H](COP(=O)([O-])OP(=O)([O-])O[C@H]3O[C@@H](C)C(=O)[C@@H](O)[C@H]3O)O2)c(=O)[nH]c1=O; InChIKey PSXWNITXWWECNY-LPVGZGSHSA-L; synonyms dTDP-4-dehydro-6-deoxy-L-mannose; dTDP-4-dehydro-6-deoxy-alpha-L-mannose; dTDP-4-dehydro-6-deoxy-beta-L-mannose; dTDP-4-dehydro-alpha-L-rhamnose; dTDP-4-dehydro-beta-L-rhamnose; dTDP-4-keto-L-rhamnose; dTDP-4-oxo-6-deoxy-L-mannose; dTDP-4-oxo-6-deoxy-alpha-L-mannose; KEGG C00688; MetaCyc CPD-13980, DTDP-DEOH-DEOXY-MANNOSE; ChEBI 62830; BiGG dtdp4d6dm; obsolete
cis-3-(1-Carboxy-ethyl)-3,5-cyclo-hexadiene-1,2-diol (cpd08303): formula C9H11O4, charge -1, mass 183.0; SMILES CC(C(=O)[O-])C1=CC=C[C@H](O)[C@@H]1O; InChIKey VVVNXNZZTJUXDV-AKHXFSBVSA-M; KEGG C11456
dTDP-4-amino-4,6-dideoxy-5-C-methyl-L-mannose (cpd08308): formula C17H28N3O14P2, charge -1, mass 560.0; SMILES Cc1cn([C@H]2C[C@H](O)[C@@H](COP(=O)([O-])OP(=O)([O-])O[C@H]3OC(C)(C)[C@@H]([NH3+])[C@@H](O)[C@H]3O)O2)c(=O)[nH]c1=O; InChIKey AWPOZYVMSZJRAL-JPIQNSJLSA-M; KEGG C11461
3-Hydroxy-L-tyrosyl-AMP (cpd08309): formula C19H23N6O10P, charge 0, mass 525.0; SMILES Nc1ncnc2c1ncn2[C@@H]1O[C@H](COP(=O)([O-])OC(=O)[C@@H]([NH3+])Cc2ccc(O)c(O)c2)[C@@H](O)[C@H]1O; InChIKey AFIFLOMGXNKHJX-YBGGAFRISA-N; synonyms 3,4-Dihydroxy-L-phenylalanyl-AMP; KEGG C11462
3,5-Dihydroxyanthranilate (cpd08310): formula C7H6NO4, charge -1, mass 168.0; SMILES Nc1c(O)cc(O)cc1C(=O)[O-]; InChIKey FNJVIEZDTMREOQ-UHFFFAOYSA-M; synonyms 3,5-Dihydroxyanthranilic acid; KEGG C11465
5-Methoxy-3-hydroxyanthranilate (cpd08311): formula C8H8NO4, charge -1, mass 182.0; SMILES COc1cc(O)c(N)c(C(=O)[O-])c1; InChIKey NTAPPSMRVZNEPP-UHFFFAOYSA-M; synonyms 5-Methoxy-3-hydroxyanthranilic acid; KEGG C11466
N-Pyruvoyl-5-methoxy-3-hydroxyanthranilate (cpd08312): formula C11H10NO6, charge -1, mass 252.0; SMILES COc1cc(O)c(NC(=O)C(C)=O)c(C(=O)[O-])c1; InChIKey WSFRCMOAOXFXOJ-UHFFFAOYSA-M; synonyms N-Pyruvoyl-5-methoxy-3-hydroxyanthranilic acid; KEGG C11467
Benzoxazolinate (cpd08313): formula C11H8NO5, charge -1, mass 234.0; SMILES C=c1oc2cc(OC)cc(=C([O-])[O-])c2[nH+]c1=O; InChIKey QYVRMENSBWIHLZ-UHFFFAOYSA-M; synonyms 3,4-Dihydro-7-methoxy-2-methylene-3-oxo-2H-1,4-benzoxazine-5- carboxylic acid; 3,4-Dihydro-7-methoxy-2-methylene-3-oxo-2H-1,4-benzoxazine-5-carboxylic acid; KEGG C11468
Calichemicin gamma1 (cpd08314): formula C55H75IN3O21S4, charge 1, mass 1368.0; SMILES CC[NH2+]C1COC(OC2C(O[C@H]3C#C/C=C\C#C[C@]4(O)CC(=O)C(NC(=O)OC)=C3/C4=C\CSSSC)OC(C)C(NOC3CC(O)C(SC(=O)c4c(C)c(I)c(OC5OC(C)C(O)C(OC)C5O)c(OC)c4OC)C(C)O3)C2O)CC1OC; InChIKey HXCHCVDVKSCDHU-QASIUONNSA-O; synonyms Calicheamicin gamma(1)I; KEGG C11469
Dynemicin A (cpd08315): formula C30H18NO9, charge -1, mass 536.0; SMILES COC1=C(C(=O)[O-])[C@H](C)[C@@]23O[C@]24c2cc(O)c5c(O)c6c(c(O)c5c2NC3C#C/C=C\C#C[C@@H]14)C(=O)C=CC6=O; InChIKey VOSARMXJHVPREA-CWSCUYGGSA-M; KEGG C11471
Evisect (cpd08317): formula C5H12NS3, charge 1, mass 182.0; SMILES C[NH+](C)C1CSSSC1; InChIKey DNVLJEWNNDHELH-UHFFFAOYSA-O; synonyms Thiocyclam; KEGG C11473
Nereistoxin (cpd08318): formula C5H12NS2, charge 1, mass 150.0; SMILES C[NH+](C)C1CSSC1; InChIKey DSOOGBGKEWZRIH-UHFFFAOYSA-O; synonyms NTX; KEGG C11474
2-Methyl-6-oxohepta-2,4-dienal (cpd08320): formula C8H12O2, charge 0, mass 140.0; SMILES CC(=O)/C=C/C=C(\C)CO; InChIKey CZHVRQOHHDVSOA-HJIKTHEYSA-N; synonyms (3E,5E)-7-hydroxy-6-methylhepta-3,5-dien-2-one; MetaCyc CPD-10732; reaction: O2 + 8'-apo-beta-Carotenol => 14'-apo-beta-Carotenal + 2-Methyl-6-oxohepta-2,4-dienal (rxn03629)
MEGA (cpd08322): formula C19H24N3O2, charge 1, mass 326.0; SMILES CC[NH2+]CC(=O)Nc1ccc(C(=O)Nc2c(C)cccc2C)cc1; InChIKey DNFSFEQXKIEZMZ-UHFFFAOYSA-O; KEGG C11483
GA (cpd08323): formula C17H20N3O2, charge 1, mass 298.0; SMILES Cc1cccc(C)c1NC(=O)c1ccc(NC(=O)C[NH3+])cc1; InChIKey NVVRHNPFZRQLSF-UHFFFAOYSA-O; KEGG C11484
LY201116 (cpd08324): formula C15H16N2O, charge 0, mass 240.0; SMILES Cc1cccc(C)c1NC(=O)c1ccc(N)cc1; InChIKey HZIWGOAXOBPQGY-UHFFFAOYSA-N; synonyms Ameltolide; KEGG C11485
EPA (cpd08326): formula C10H13NO, charge 0, mass 163.0; SMILES CCNC(=O)Cc1ccccc1; InChIKey QDHFDXDMKYJPSC-UHFFFAOYSA-N; synonyms N-Ethyl-2-phenylacetamide; N-Ethylphenylacetamide; KEGG C11487